# IL37
Organism: Mus musculus

Receptors in cell-cell communication lists:
Casp1 (Caspase-1): listed by Ding 2016
Casp4 (Caspase-4): listed by Ding 2016
Il18r1 (Interleukin-18 receptor 1): listed by Yuzwa 2016